MNXR165702: ferric-chelate reductase [NAD(P)H]

Reaction: 2 a Fe(III)-siderophore + NADH = 2 a Fe(II)-siderophore + NAD(+)
Not balanced or not checked.
EC numbers: 1.16.1.10 (ferric-chelate reductase [NAD(P)H]); 1.16.1.7 (ferric-chelate reductase (NADH))

The same reaction in each source database:
- Rhea 15061: 2 a Fe(II)-siderophore + NAD(+) + H(+) = 2 a Fe(III)-siderophore + NADH
